Scheme showing the Ca2+ pathways that have been shown to be involved in the modulation of aging and neurodegeneration in C
The Role of Ca2+ Signaling in Aging and Neurodegeneration: Insights from Caenorhabditis elegans Models. Javier Alvarez, et al. Cells. 2020 Jan;9(1):204. PMC7016793, F1

Scheme showing the Ca2+ pathways that have been shown to be involved in the modulation of aging and neurodegeneration in C. elegans. In red: genes that have been mutated to induce neurodegeneration by increasing Ca2+ entry from the extracellular medium; this includes Ca2+ entry through the clhm-1 and trp-4 Ca2+ channels, and through the nicotinic acetylcholine receptor nonselective cation channel with mutated deg-3 or acr-2 subunits. It also includes the mutated mec-4 mechanosensitive Na+ channel, whose activation produces plasma membrane depolarization and activation of voltage-dependent Ca2+ channels such as egl-19, unc-2, or cca-1. In green: genes whose inactivation has been shown to produce protection in C. elegans models of neurodegeneration or increase longevity; this includes the Ca2+-binding ER chaperone proteins calreticulin (crt-1) and calnexin (cnx-1), the ER Ca2+ channels IP3R (itr-1) and RyR (unc-68), and the mitochondrial Ca2+ transporters, both the mitochondrial Ca2+ uniporter (mcu-1) and the mitochondrial Na+/Ca2+ exchanger (gene not yet identified within the large C. elegans ncx-1 to 10 family []). Finally, in purple: genes whose modulation has produced in some cases neurotoxicity and in others neuroprotection; this group includes the SERCA Ca2+ pump (sca-1) and the Ca2+ pump of the secretory pathway (pmr-1, placed in the membrane of the Golgi apparatus (GAp)). The figure also shows some of the most used inhibitors of Ca2+ pathways, thapsigargin for the SERCA pump, dantrolene for the RyR and CGP37157 for the mitochondrial Na+/Ca2+ exchanger. The presenilin homologue sel-12 gene is depicted in the ER membrane, close to the ER-mitochondria contacts.

Candidate Caenorhabditis elegans genes, from OCR of the figure and alias matching: clhm-1, sca-1, trp-4, egl-19, crt-1, pmr-1, cnx-1, itr-1, unc-68, sel-12, mcu-1, acr-2, deg-3
